A logical model (Homo sapiens)

Compartments: Influenza A (size 1)

Species
- PRSS: symbol qual_PRSS; KEGG hsa:5644; KEGG hsa:5645; KEGG hsa:5646; GeneID 5644; GeneID 5645; GeneID 5646; OMIM:276000; OMIM:601564. Original Kegg Entry Description for “PRSS1, DKFZp779A0837, FLJ57296, MGC120175, MGC149362, TRP1, TRY1, TRY4, TRYP1”: protease, serine, 1 (trypsin 1) (EC:3.4.21.4) Description for “PRSS2, MGC111183, MGC120174, MGC120175, TRY2, TRY8, TRYP2”: protease, serine, 2 (trypsin 2) (EC:3.4.21.4) Description for “PRSS3, MTG, PRSS4, T9, TRY3, TRY4”: protease, serine, 3 (EC:3.4.21.4)
- H+: symbol qual_H; KEGG C00080; CHEBI:15378. Original Kegg Entry Hydron All given names: H+ Hydron Formula: H
- Endocytosis: symbol qual_Endocytosis; KEGG hsa04144; GO:0006897. Original Kegg Entry Endocytosis - Homo sapiens (human)
- DDX58: symbol qual_DDX58; KEGG hsa:23586; GeneID 23586; OMIM:609631; Ensembl ENSG00000107201; UniProt O95786 RIGI; hgnc HGNC:19102; EC 3.6.4.13; EC 3.6.3.14. Original Kegg Entry Description for “DDX58, DKFZp434J1111, DKFZp686N19181, FLJ13599, RIG-I”: DEAD (Asp-Glu-Ala-Asp) box polypeptide 58 (EC:3.6.4.13)
- IFIH1: symbol qual_IFIH1; KEGG hsa:64135; GeneID 64135; OMIM:606951; Ensembl ENSG00000115267; UniProt Q9BYX4 IFIH1; hgnc HGNC:18873; EC 3.6.4.13. Original Kegg Entry Description for “IFIH1, Hlcd, IDDM19, MDA-5, MDA5, MGC133047”: interferon induced with helicase C domain 1
- MAVS: symbol qual_MAVS; KEGG hsa:57506; GeneID 57506; OMIM:609676; Ensembl ENSG00000088888; UniProt Q7Z434 MAVS; UniProt F5H6C8 MAVS; hgnc HGNC:29233. Original Kegg Entry Description for “MAVS, CARDIF, DKFZp547C224, DKFZp666M015, FLJ27482, FLJ31698, FLJ35386, FLJ38051, FLJ41962, IPS-1, IPS1, KIAA1271, MGC3260, VISA”: mitochondrial antiviral signaling protein
- TRIM25: symbol qual_TRIM25; KEGG hsa:7706; GeneID 7706; OMIM:600453; Ensembl ENSG00000121060; UniProt Q14258 TRIM25; hgnc HGNC:12932; EC 6.3.2.19; EC 6.3.2.n3. Original Kegg Entry Description for “TRIM25, EFP, RNF147, Z147, ZNF147”: tripartite motif containing 25 (EC:6.3.2.19 6.3.2.n3)
- TBK1: symbol qual_TBK1; KEGG hsa:29110; GeneID 29110; OMIM:604834; Ensembl ENSG00000183735; UniProt Q9UHD2 TBK1; hgnc HGNC:11584; EC 2.7.11.10; EC 2.7.11.1. Original Kegg Entry Description for “TBK1, FLJ11330, NAK, T2K”: TANK-binding kinase 1 (EC:2.7.11.1)
- IKBKE: symbol qual_IKBKE; KEGG hsa:9641; GeneID 9641; OMIM:605048; Ensembl ENSG00000143466; UniProt Q14164 IKBKE; UniProt Q3B754 IKBKE; hgnc HGNC:14552; EC 2.7.11.10. Original Kegg Entry Description for “IKBKE, IKK-E, IKK-i, IKKE, IKKI, KIAA0151, MGC125294, MGC125295, MGC125297”: inhibitor of kappa light polypeptide gene enhancer in B-cells, kinase epsilon (EC:2.7.11.10)
- TLR3: symbol qual_TLR3; KEGG hsa:7098; GeneID 7098; OMIM:603029; Ensembl ENSG00000164342; UniProt O15455 TLR3; UniProt E6Y0F1 TLR3; hgnc HGNC:11849. Original Kegg Entry Description for “TLR3, CD283”: toll-like receptor 3
- TICAM1: symbol qual_TICAM1; KEGG hsa:148022; GeneID 148022; OMIM:607601; Ensembl ENSG00000127666; UniProt Q8IUC6 TICAM1; hgnc HGNC:18348. Original Kegg Entry Description for “TICAM1, MGC35334, PRVTIRB, TICAM-1, TRIF”: toll-like receptor adaptor molecule 1
- IKBKB: symbol qual_IKBKB; KEGG hsa:3551; GeneID 3551; OMIM:603258; Ensembl ENSG00000104365; UniProt O14920 IKBKB; UniProt B4E0U4 IKBKB; hgnc HGNC:5960; EC 2.7.11.10. Original Kegg Entry Description for “IKBKB, FLJ33771, FLJ36218, FLJ38368, FLJ40509, IKK-beta, IKK2, IKKB, MGC131801, NFKBIKB”: inhibitor of kappa light polypeptide gene enhancer in B-cells, kinase beta (EC:2.7.11.10)
- RELA: symbol qual_RELA; KEGG hsa:4790; KEGG hsa:5970; GeneID 4790; GeneID 5970; OMIM:164011; OMIM:164014; Ensembl ENSG00000109320; Ensembl ENSG00000173039. Original Kegg Entry Description for “NFKB1, DKFZp686C01211, EBP-1, KBF1, MGC54151, NF-kappa-B, NF-kappaB, NFKB-p105, NFKB-p50, NFkappaB, p105, p50”: nuclear factor of kappa light polypeptide gene enhancer in B-cells 1 Description for “RELA, MGC131774, NFKB3, p65”: v-rel reticuloendotheliosis viral oncogene homolog A (avian)
- JUN: symbol qual_JUN; KEGG hsa:1386; KEGG hsa:3725; GeneID 1386; GeneID 3725; OMIM:123811; OMIM:165160; Ensembl ENSG00000115966; Ensembl ENSG00000177606. Original Kegg Entry Description for “ATF2, CRE-BP1, CREB2, HB16, MGC111558, TREB7”: activating transcription factor 2 Description for “JUN, AP-1, AP1, c-Jun”: jun proto-oncogene
- NFKBI: symbol qual_NFKBI; KEGG hsa:4792; KEGG hsa:4793; GeneID 4792; GeneID 4793; OMIM:164008; OMIM:604495; Ensembl ENSG00000100906; Ensembl ENSG00000104825. Original Kegg Entry Description for “NFKBIA, IKBA, MAD-3, NFKBI”: nuclear factor of kappa light polypeptide gene enhancer in B-cells inhibitor, alpha Description for “NFKBIB, IKBB, TRIP9”: nuclear factor of kappa light polypeptide gene enhancer in B-cells inhibitor, beta
- EP300: symbol qual_EP300; KEGG hsa:1387; KEGG hsa:2033; GeneID 1387; GeneID 2033; OMIM:600140; OMIM:602700; Ensembl ENSG00000005339; Ensembl ENSG00000100393. Original Kegg Entry Description for “CREBBP, CBP, KAT3A, RSTS”: CREB binding protein (EC:2.3.1.48) Description for “EP300, KAT3B, RSTS2, p300”: E1A binding protein p300
- IRF3: symbol qual_IRF3; KEGG hsa:3661; GeneID 3661; OMIM:603734; Ensembl ENSG00000126456; UniProt Q14653 IRF3; UniProt Q7Z5G6 IRF3; UniProt E2GIM5; UniProt E2GIM7. Original Kegg Entry Description for “IRF3”: interferon regulatory factor 3
- IRF7: symbol qual_IRF7; KEGG hsa:3665; GeneID 3665; OMIM:605047; Ensembl ENSG00000185507; UniProt Q92985 IRF7; hgnc HGNC:6122. Original Kegg Entry Description for “IRF7, IRF-7H, IRF7A”: interferon regulatory factor 7
- PIK3: symbol qual_PIK3; KEGG hsa:23533; KEGG hsa:5290; KEGG hsa:5291; KEGG hsa:5293; KEGG hsa:5294; KEGG hsa:5295; KEGG hsa:5296; KEGG hsa:8503. Original Kegg Entry Description for “PIK3R5, F730038I15Rik, FLJ26116, FOAP-2, P101-PI3K, p101”: phosphoinositide-3-kinase, regulatory subunit 5 Description for “PIK3CA, MGC142161, MGC142163, PI3K, p110-alpha”: phosphoinositide-3-kinase, catalytic, alpha polypeptide Description for “PIK3CB, DKFZp779K1237, MGC133043, P110BETA, PI3K, PI3KBETA, PIK3C1”: phosphoinositide-3-kinase, catalytic, beta polypeptide (EC:2.7.1.153) Description for “PIK3CD, P110DELTA, PI3K, p110D”: phosphoinositide-3-kinase, catalytic, delta polypeptide (EC:2.7.1.153) Description for “PIK3CG, PI3CG, PI3K, PI3Kgamma, PIK3”: p
- AKT: symbol qual_AKT; KEGG hsa:10000; KEGG hsa:207; KEGG hsa:208; GeneID 10000; GeneID 207; GeneID 208; OMIM:611223; OMIM:164730. Original Kegg Entry Description for “AKT3, DKFZp434N0250, PKB-GAMMA, PKBG, PRKBG, RAC-PK-gamma, RAC-gamma, STK-2”: v-akt murine thymoma viral oncogene homolog 3 (protein kinase B, gamma) (EC:2.7.11.1) Description for “AKT1, AKT, MGC99656, PKB, PKB-ALPHA, PRKBA, RAC, RAC-ALPHA”: v-akt murine thymoma viral oncogene homolog 1 Description for “AKT2, PKBB, PKBBETA, PRKBB, RAC-BETA”: v-akt murine thymoma viral oncogene homolog 2
- Phosphatidylinositol-3,4,5-trisphosphate: symbol qual_Phosphatidylinositol345trisphosphate; KEGG C05981; CHEBI:16618. Original Kegg Entry 1,2-Diacyl-sn-glycero-3-phospho-(1'-myo-inositol-3',4',5'-bisphosphate) All given names: Phosphatidylinositol-3,4,5-trisphosphate 1-Phosphatidyl-1D-myo-inositol 3,4,5-trisphosphate 1,2-Diacyl-sn-glycero-3-phospho-(1'-myo-inositol-3',4',5'-bisphosphate) Formula: C11H20O22P4R2
- TLR7: symbol qual_TLR7; KEGG hsa:51284; GeneID 51284; OMIM:300365; Ensembl ENSG00000196664; UniProt Q9NYK1 TLR7; UniProt B2R9N9; hgnc HGNC:15631. Original Kegg Entry Description for “TLR7”: toll-like receptor 7
- MYD88: symbol qual_MYD88; KEGG hsa:4615; GeneID 4615; OMIM:602170; Ensembl ENSG00000172936; UniProt Q99836 MYD88; UniProt B4DQ60 MYD88; UniProt B4DQ72 MYD88; hgnc HGNC:7562. Original Kegg Entry Description for “MYD88, MYD88D”: myeloid differentiation primary response gene (88)
- IRAK4: symbol qual_IRAK4; KEGG hsa:51135; GeneID 51135; OMIM:606883; Ensembl ENSG00000198001; UniProt Q9NWZ3 IRAK4; UniProt B4E359; UniProt Q69FE3; UniProt B2RAP9. Original Kegg Entry Description for “IRAK4, IPD1, IRAK-4, NY-REN-64, REN64”: interleukin-1 receptor-associated kinase 4 (EC:2.7.11.1)
- NLRP3: symbol qual_NLRP3; KEGG hsa:114548; GeneID 114548; OMIM:606416; Ensembl ENSG00000162711; UniProt Q96P20 NLRP3; UniProt B2RC97 NLRP3; hgnc HGNC:16400. Original Kegg Entry Description for “NLRP3, AGTAVPRL, AII, AVP, C1orf7, CIAS1, CLR1.1, FCAS, FCU, FLJ95925, MWS, NALP3, PYPAF1”: NLR family, pyrin domain containing 3
- PYCARD: symbol qual_PYCARD; KEGG hsa:29108; GeneID 29108; OMIM:606838; Ensembl ENSG00000103490; UniProt Q9ULZ3 PYCARD; hgnc HGNC:16608. Original Kegg Entry Description for “PYCARD, ASC, CARD5, MGC10332, TMS, TMS-1, TMS1”: PYD and CARD domain containing
- CASP1: symbol qual_CASP1; KEGG hsa:834; GeneID 834; OMIM:147678; Ensembl ENSG00000137752; UniProt P29466 CASP1; hgnc HGNC:1499; EC 3.4.22.36. Original Kegg Entry Description for “CASP1, ICE, IL1BC, P45”: caspase 1, apoptosis-related cysteine peptidase (interleukin 1, beta, convertase) (EC:3.4.22.36)
- IL1B: symbol qual_IL1B; KEGG hsa:3553; GeneID 3553; OMIM:147720; Ensembl ENSG00000125538; UniProt P01584 IL1B; hgnc HGNC:5992. Original Kegg Entry Description for “IL1B, IL-1, IL1-BETA, IL1F2”: interleukin 1, beta
- IL18: symbol qual_IL18; KEGG hsa:3606; GeneID 3606; OMIM:600953; Ensembl ENSG00000150782; UniProt Q14116 IL18; UniProt Q6WWJ7 IL18; hgnc HGNC:5986. Original Kegg Entry Description for “IL18, IGIF, IL-18, IL-1g, IL1F4, MGC12320”: interleukin 18 (interferon-gamma-inducing factor)
- IL33: symbol qual_IL33; KEGG hsa:90865; GeneID 90865; OMIM:608678; Ensembl ENSG00000137033; UniProt O95760 IL33; UniProt B4E1Q9 IL33; UniProt B4DJ35 IL33; hgnc HGNC:16028. Original Kegg Entry Description for “IL33, C9orf26, DKFZp586H0523, DVS27, IL1F11, NF-HEV, NFEHEV, RP11-575C20.2”: interleukin 33
- H2O2: symbol qual_H2O2; KEGG C00027; CHEBI:16240. Original Kegg Entry Oxydol All given names: Hydrogen peroxide H2O2 Oxydol Formula: H2O2
- IFNAR: symbol qual_IFNAR; KEGG hsa:3454; KEGG hsa:3455; GeneID 3454; GeneID 3455; OMIM:107450; OMIM:602376; Ensembl ENSG00000142166; Ensembl ENSG00000159110. Original Kegg Entry Description for “IFNAR1, AVP, IFN-alpha-REC, IFNAR, IFNBR, IFRC”: interferon (alpha, beta and omega) receptor 1 Description for “IFNAR2, IFN-R, IFN-alpha-REC, IFNABR, IFNARB”: interferon (alpha, beta and omega) receptor 2
- IFNB1: symbol qual_IFNB1; KEGG hsa:3456; GeneID 3456; OMIM:147640; Ensembl ENSG00000171855; UniProt P01574 IFNB1; UniProt Q5VWC9 IFNB1; hgnc HGNC:5434. Original Kegg Entry Description for “IFNB1, IFB, IFF, IFNB, MGC96956”: interferon, beta 1, fibroblast
- TYK2: symbol qual_TYK2; KEGG hsa:3716; KEGG hsa:7297; GeneID 3716; GeneID 7297; OMIM:147795; OMIM:176941; Ensembl ENSG00000162434; Ensembl ENSG00000105397. Original Kegg Entry Description for “JAK1, JAK1A, JAK1B, JTK3”: Janus kinase 1 (EC:2.7.10.2) Description for “TYK2, JTK1”: tyrosine kinase 2 (EC:2.7.10.2)
- STAT: symbol qual_STAT; KEGG hsa:6772; KEGG hsa:6773; GeneID 6772; GeneID 6773; OMIM:600555; OMIM:600556; Ensembl ENSG00000115415; Ensembl ENSG00000170581. Original Kegg Entry Description for “STAT1, CANDF7, DKFZp686B04100, ISGF-3, STAT91”: signal transducer and activator of transcription 1, 91kDa Description for “STAT2, ISGF-3, MGC59816, P113, STAT113”: signal transducer and activator of transcription 2, 113kDa
- IRF9: symbol qual_IRF9; KEGG hsa:10379; GeneID 10379; OMIM:147574; Ensembl ENSG00000213928; UniProt Q00978 IRF9; hgnc HGNC:6131. Original Kegg Entry Description for “IRF9, IRF-9, ISGF3, ISGF3G, p48”: interferon regulatory factor 9
- MX1: symbol qual_MX1; KEGG hsa:4599; GeneID 4599; OMIM:147150; Ensembl ENSG00000157601; UniProt P20591 MX1; UniProt B3KU10 MX1; UniProt B2RDA5 MX1; hgnc HGNC:7532. Original Kegg Entry Description for “MX1, IFI-78K, IFI78, MX, MxA”: myxovirus (influenza virus) resistance 1, interferon-inducible protein p78 (mouse)
- OAS: symbol qual_OAS; KEGG hsa:4938; KEGG hsa:4939; KEGG hsa:4940; GeneID 4938; GeneID 4939; GeneID 4940; OMIM:164350; OMIM:603350. Original Kegg Entry Description for “OAS1, IFI-4, OIAS, OIASI”: 2'-5'-oligoadenylate synthetase 1, 40/46kDa (EC:2.7.7.-) Description for “OAS2, MGC78578”: 2'-5'-oligoadenylate synthetase 2, 69/71kDa (EC:2.7.7.-) Description for “OAS3, MGC133260, p100”: 2'-5'-oligoadenylate synthetase 3, 100kDa
- ADAR: symbol qual_ADAR; KEGG hsa:103; GeneID 103; OMIM:146920; Ensembl ENSG00000160710; UniProt P55265 ADAR; hgnc HGNC:225; EC 3.5.4.-. Original Kegg Entry Description for “ADAR, ADAR1, DRADA, DSH, DSRAD, G1P1, IFI-4, IFI4, K88DSRBP, P136”: adenosine deaminase, RNA-specific
- PML: symbol qual_PML; KEGG hsa:5371; KEGG hsa:652346; GeneID 5371; OMIM:102578; Ensembl ENSG00000140464; UniProt P29590 PML; UniProt E9PBR7 PML; hgnc HGNC:9113. Original Kegg Entry Description for “PML, MYL, PP8675, RNF71, TRIM19”: promyelocytic leukemia
- CIITA: symbol qual_CIITA; KEGG hsa:4261; GeneID 4261; OMIM:600005; Ensembl ENSG00000179583; UniProt P33076 CIITA; UniProt Q66X48; hgnc HGNC:7067. Original Kegg Entry Description for “CIITA, C2TA, CIITAIV, MHC2TA, NLRA”: class II, major histocompatibility complex, transactivator
- HLA-D: symbol qual_HLAD; KEGG hsa:100133583; KEGG hsa:3108; KEGG hsa:3109; KEGG hsa:3111; KEGG hsa:3112; KEGG hsa:3113; KEGG hsa:3115; KEGG hsa:3117. Original Kegg Entry Description for “HLA-DMA, D6S222E, DMA, HLADM, RING6”: major histocompatibility complex, class II, DM alpha Description for “HLA-DMB, D6S221E, RING7”: major histocompatibility complex, class II, DM beta Description for “HLA-DOA, HLA-DNA, HLA-DZA, HLADZ”: major histocompatibility complex, class II, DO alpha Description for “HLA-DOB, DOB, FLJ57033”: major histocompatibility complex, class II, DO beta Description for “HLA-DPA1, DP(W3), DP(W4), HLA-DP1A, HLADP, HLASB, PLT1”: major histocompatibility complex, class II, DP alpha 1 Description for “HLA-DPB1, DPB1, FLJ57621, FLJ610
- IFNA: symbol qual_IFNA; KEGG hsa:3439; KEGG hsa:3440; KEGG hsa:3441; KEGG hsa:3442; KEGG hsa:3443; KEGG hsa:3444; KEGG hsa:3445; KEGG hsa:3446. Original Kegg Entry Description for “IFNA1, IFL, IFN, IFN-ALPHA, IFN-alphaD, IFNA13, IFNA@, MGC138207, MGC138505, MGC138507”: interferon, alpha 1 Description for “IFNA2, IFN-alphaA, IFNA, INFA2, MGC125764, MGC125765”: interferon, alpha 2 Description for “IFNA4, IFN-alpha4a, INFA4, MGC142200”: interferon, alpha 4 Description for “IFNA5, IFN-alphaG, INFA5”: interferon, alpha 5 Description for “IFNA6, IFN-alphaK”: interferon, alpha 6 Description for “IFNA7, IFN-alphaJ, IFNA-J”: interferon, alpha 7 Description for “IFNA8, IFN-alphaB”: interferon, alpha 8 Description for “IFNA10, IFN-alphaC, MGC119
- SOCS3: symbol qual_SOCS3; KEGG hsa:9021; GeneID 9021; OMIM:604176; Ensembl ENSG00000184557; UniProt O14543 SOCS3; UniProt Q6FI39; hgnc HGNC:19391. Original Kegg Entry Description for “SOCS3, ATOD4, CIS3, Cish3, MGC71791, SOCS-3, SSI-3, SSI3”: suppressor of cytokine signaling 3
- MAP2K: symbol qual_MAP2K; KEGG hsa:5606; KEGG hsa:5608; GeneID 5606; GeneID 5608; OMIM:602315; OMIM:601254; Ensembl ENSG00000034152; Ensembl ENSG00000108984. Original Kegg Entry Description for “MAP2K3, MAPKK3, MEK3, MKK3, PRKMK3”: mitogen-activated protein kinase kinase 3 (EC:2.7.12.2) Description for “MAP2K6, MAPKK6, MEK6, MKK6, PRKMK6, SAPKK3”: mitogen-activated protein kinase kinase 6 (EC:2.7.12.2)
- MAPK1: symbol qual_MAPK1; KEGG hsa:1432; KEGG hsa:5600; KEGG hsa:5603; KEGG hsa:6300; GeneID 1432; GeneID 5600; GeneID 5603; GeneID 6300. Original Kegg Entry Description for “MAPK14, CSBP, CSBP1, CSBP2, CSPB1, EXIP, Mxi2, PRKM14, PRKM15, RK, SAPK2A, p38, p38ALPHA”: mitogen-activated protein kinase 14 (EC:2.7.11.24) Description for “MAPK11, P38B, P38BETA2, PRKM11, SAPK2, SAPK2B, p38-2, p38Beta”: mitogen-activated protein kinase 11 (EC:2.7.11.24) Description for “MAPK13, MGC99536, PRKM13, SAPK4, p38delta”: mitogen-activated protein kinase 13 (EC:2.7.11.24) Description for “MAPK12, ERK3, ERK6, P38GAMMA, PRKM12, SAPK-3, SAPK3”: mitogen-activated protein kinase 12
- MAP2K: symbol qual_MAP2K_1; KEGG hsa:5609; KEGG hsa:6416; GeneID 5609; GeneID 6416; OMIM:603014; OMIM:601335; Ensembl ENSG00000076984; Ensembl ENSG00000065559. Original Kegg Entry Description for “MAP2K7, Jnkk2, MAPKK7, MKK7, PRKMK7”: mitogen-activated protein kinase kinase 7 (EC:2.7.12.2) Description for “MAP2K4, JNKK, JNKK1, MAPKK4, MEK4, MKK4, PRKMK4, SEK1, SERK1”: mitogen-activated protein kinase kinase 4 (EC:2.7.12.2)
- MAPK: symbol qual_MAPK; KEGG hsa:5599; KEGG hsa:5601; KEGG hsa:5602; GeneID 5599; GeneID 5601; GeneID 5602; OMIM:601158; OMIM:602896. Original Kegg Entry Description for “MAPK8, JNK, JNK1, JNK1A2, JNK21B1/2, PRKM8, SAPK1”: mitogen-activated protein kinase 8 Description for “MAPK9, JNK-55, JNK2, JNK2A, JNK2ALPHA, JNK2B, JNK2BETA, PRKM9, SAPK, p54a, p54aSAPK”: mitogen-activated protein kinase 9 (EC:2.7.11.24) Description for “MAPK10, FLJ12099, FLJ33785, JNK3, JNK3A, MGC50974, PRKM10, p493F12, p54bSAPK”: mitogen-activated protein kinase 10 (EC:2.7.11.24)
- CCL5: symbol qual_CCL5; KEGG hsa:6352; GeneID 6352; OMIM:187011; Ensembl ENSG00000161570; UniProt P13501 CCL5; UniProt D0EI67; hgnc HGNC:10632. Original Kegg Entry Description for “CCL5, D17S136E, MGC17164, RANTES, SCYA5, SISd, TCP228”: chemokine (C-C motif) ligand 5
- IL8: symbol qual_IL8; KEGG hsa:3576; GeneID 3576; OMIM:146930; Ensembl ENSG00000169429; UniProt P10145 CXCL8; hgnc HGNC:6025. Original Kegg Entry Description for “IL8, CXCL8, GCP-1, GCP1, LECT, LUCT, LYNAP, MDNCF, MONAP, NAF, NAP-1, NAP1”: interleukin 8
- ICAM1: symbol qual_ICAM1; KEGG hsa:3383; GeneID 3383; OMIM:147840; Ensembl ENSG00000090339; UniProt P05362 ICAM1; hgnc HGNC:5344. Original Kegg Entry Description for “ICAM1, BB2, CD54, P3.58”: intercellular adhesion molecule 1
- IL1: symbol qual_IL1; KEGG hsa:3552; KEGG hsa:3553; GeneID 3552; GeneID 3553; OMIM:147760; OMIM:147720; Ensembl ENSG00000115008; Ensembl ENSG00000125538. Original Kegg Entry Description for “IL1A, IL-1A, IL1, IL1-ALPHA, IL1F1”: interleukin 1, alpha Description for “IL1B, IL-1, IL1-BETA, IL1F2”: interleukin 1, beta
- IL6: symbol qual_IL6; KEGG hsa:3569; GeneID 3569; OMIM:147620; Ensembl ENSG00000136244; UniProt P05231 IL6; UniProt B4DVM1; UniProt Q75MH2; hgnc HGNC:6018. Original Kegg Entry Description for “IL6, BSF2, HGF, HSF, IFNB2, IL-6”: interleukin 6 (interferon, beta 2)
- TNF: symbol qual_TNF; KEGG hsa:7124; GeneID 7124; OMIM:191160; Ensembl ENSG00000232810; UniProt P01375 TNF; UniProt C1K3N5; UniProt Q5STB3; hgnc HGNC:11892. Original Kegg Entry Description for “TNF, DIF, TNF-alpha, TNFA, TNFSF2”: tumor necrosis factor
- IL12: symbol qual_IL12; KEGG hsa:3592; KEGG hsa:3593; GeneID 3592; GeneID 3593; OMIM:161560; OMIM:161561; Ensembl ENSG00000168811; Ensembl ENSG00000113302. Original Kegg Entry Description for “IL12A, CLMF, IL-12A, NFSK, NKSF1, P35”: interleukin 12A (natural killer cell stimulatory factor 1, cytotoxic lymphocyte maturation factor 1, p35) Description for “IL12B, CLMF, CLMF2, IL-12B, NKSF, NKSF2”: interleukin 12B (natural killer cell stimulatory factor 2, cytotoxic lymphocyte maturation factor 2, p40)
- EIF2AK: symbol qual_EIF2AK; KEGG hsa:27102; KEGG hsa:440275; KEGG hsa:5610; KEGG hsa:9451; GeneID 27102; GeneID 440275; GeneID 5610; GeneID 9451. Original Kegg Entry Description for “EIF2AK1, HCR, HRI, KIAA1369”: eukaryotic translation initiation factor 2-alpha kinase 1 (EC:2.7.11.1) Description for “EIF2AK4, GCN2, KIAA1338”: eukaryotic translation initiation factor 2 alpha kinase 4 (EC:2.7.11.1) Description for “EIF2AK2, EIF2AK1, MGC126524, PKR, PRKR”: eukaryotic translation initiation factor 2-alpha kinase 2 (EC:2.7.11.1 2.7.10.2) Description for “EIF2AK3, DKFZp781H1925, PEK, PERK, WRS”: eukaryotic translation initiation factor 2-alpha kinase 3 (EC:2.7.11.1)

This is Influenza A (SBML model, repository biomodels-net/path2models).

Organism: Homo sapiens
Annotated as: KEGG hsa05164

Model of “Influenza A” in “Homo sapiens (human)”
Influenza is a contagious respiratory disease caused by influenza virus infection. Influenza A virus is responsible for both annual seasonal epidemics and periodic worldwide pandemics. Novel strains that cause pandemics arise from avian influenza virus by genetic reassortment among influenza viruses and two surface glycoproteins HA and NA form the basis of serologically distinct virus types. The innate immune system recognizes invaded virus through multiple mechanisms. Viral non-structural NS1 protein is a multifunctional virulence factor that interfere IFN-mediated antiviral response. It inhibits IFN production by blocking activation of transcription factors such as NF-kappa B, IRF3 and AP1. NS1 further inhibits the activation of IFN-induced antiviral genes. PB1-F2 protein is another virulence factor that induce apoptosis of infected cells, which results in life-threatening bronchiolitis.
Original Entry
KGML comment: “Creation date: Jun 3, 2011 09:52:37 +0900 (GMT+09:00)”
KGML version was: 0.71 (part 1 of 2)